Ortholog: guanine nucleotide-binding protein G(I)/G(S)/G(O) subunit gamma-8
KEGG ortholog K04544
Symbol: GNG8

Pathways
Ras signaling pathway (map04014)
Chemokine signaling pathway (map04062)
Hormone signaling (map04081)
Neuroactive ligand signaling (map04082)
PI3K-Akt signaling pathway (map04151)
Apelin signaling pathway (map04371)
Circadian entrainment (map04713)
Retrograde endocannabinoid signaling (map04723)
Glutamatergic synapse (map04724)
Cholinergic synapse (map04725)
Serotonergic synapse (map04726)
GABAergic synapse (map04727)
Dopaminergic synapse (map04728)
map04900 (map04900)
Relaxin signaling pathway (map04926)
Morphine addiction (map05032)
Alcoholism (map05034)
Human cytomegalovirus infection (map05163)
Kaposi sarcoma-associated herpesvirus infection (map05167)
Human immunodeficiency virus 1 infection (map05170)
Pathways in cancer (map05200)

Functional classification
KEGG Orthology (KO) > Brite Hierarchies > Protein families: signaling and cellular processes > GTP-binding proteins
GTP-binding proteins > Heterotrimeric G-proteins > Gamma Subunits > Gamma [OT]

Genes in model organisms
Homo sapiens (human): GNG8
Mus musculus (house mouse): Gng8
Rattus norvegicus (rat): Gng8
Danio rerio (zebrafish): gng8

References
Ryba NJ and Tirindelli R. A novel GTP-binding protein gamma-subunit, G gamma 8, is expressed during neurogenesis in the olfactory and vomeronasal neuroepithelia. J Biol Chem 270:6757-67 (1995) PMID:7896821
